MNXR167078: D-2-hydroxyacid dehydrogenase (NAD(+))

Reaction: NADH + a 2-oxocarboxylate = a (2R)-2-hydroxycarboxylate + NAD(+)
Not balanced or not checked.
Compounds:
- NADH (MNXM10; chebi:57945), C21H27N7O14P2, charge -2, SMILES NC(=O)C1=CN([C@@H]2O[C@H](COP(=O)([O-])OP(=O)([O-])OC[C@H]3O[C@@H](N4C=NC5=C4N=CN=C5N)[C@H](O)[C@@H]3O)[C@@H](O)[C@H]2O)C=CC1
- a 2-oxocarboxylate (MNXM730322; chebi:35179), C2O3*, charge -1, SMILES [*]C(=O)C(=O)[O-]
- a (2R)-2-hydroxycarboxylate (MNXM729443; chebi:58314), C2H2O3*, charge -1, SMILES [*][C@@H](O)C(=O)[O-]
- NAD(+) (MNXM8; chebi:57540), C21H26N7O14P2, charge -1, SMILES NC(=O)C1=CC=C[N+]([C@@H]2O[C@H](COP(=O)([O-])OP(=O)([O-])OC[C@H]3O[C@@H](N4C=NC5=C4N=CN=C5N)[C@H](O)[C@@H]3O)[C@@H](O)[C@H]2O)=C1
EC numbers: 1.1.1.345 (D-2-hydroxyacid dehydrogenase (NAD(+)))

The same reaction in each source database:
- Rhea 35643: a (2R)-2-hydroxycarboxylate + NAD(+) = a 2-oxocarboxylate + NADH + H(+)
